MNXR144139: hydrogen:menaquinone oxidoreductase

Reaction: 2 PMF (MNXM01) [side 1] + H2 (MNXM1108018) [side 2] + a menaquinone (MNXM732747) [side 1] = 2 PMF (MNXM01) [side 2] + a menaquinol (MNXM736185) [side 1]
Not balanced or not checked. Transport between compartments.
EC numbers: 1.12.5.1 (hydrogen:quinone oxidoreductase); 1.12.99.6 (hydrogenase (acceptor))

The same reaction in each source database:
- MetaCyc RXN0-5256 (hydrogen:menaquinone oxidoreductase): a menaquinone [inside] + 2 H+ [inside] + H2 [outside] <=> a menaquinol [inside] + 2 H+ [outside]
- ModelSEED rxn26158 (menaquinone hydrogenase (acceptor); RXN0-5256.ce): 2 H+ [inside] + H2 [outside] + Menaquinones [inside] = 2 H+ [outside] + Menaquinols [inside]
- ModelSEED rxn26168 (menaquinone hydrogenase (acceptor); RXN0-5256.cp): 2 H+ [inside] + H2 [outside] + Menaquinones [inside] = 2 H+ [outside] + Menaquinols [inside]
